A drug

[Properties]
- Formula: C19H27ClFN3O2
- Exact mass: 383.1776
- Mol weight: 383.89

[Efficacy]
- Tremor treatment, Calcium channel blocker

[Targets]
- CACNA1-T

[Pathways of the targets]
- MAPK signaling pathway (hsa04010)
- Calcium signaling pathway (hsa04020)

The drug described above: Ulixacaltamide (USAN/INN)
KEGG drug D12819

[Classification]
- Target-based classification of drugs > Ion channels > Voltage-gated ion channels > Calcium channels > CACNA1-T

[Comment]
- Treatment of essential tremor
- Chemical structure group: DG03299

[Cross-references]
- CAS: 1199236-64-0
- PubChem: 497621232
- PDB-CCD: DZR[PDBj]
